Epigenetic regulation of NFKB and JAK/STAT signaling pathway in SAH
Epigenetic regulation of the inflammatory response in stroke. Jingyi Liang, et al. Neural Regen Res. 2025 Nov;20(11). PMC11881735, F7

Epigenetic regulation of NF-κB and JAK/STAT signaling pathway in SAH.Black pointed and blunt arrows represent facilitation and inhibition, respectively. Red arrows indicate up- or downregulation in stroke. Pro- and anti-inflammatory factors are shown in purple and blue, respectively. Created with Adobe Illustrator 2023. ARF3: ADP-ribosylation factor 3; circ: circular RNA; EZH2: enhancer of zeste homolog-2; H3K27me3: histone 3 lysine 27 trimethylation; HDAC3: histone deacetylase 3; HOXA11-AS: homeobox A11 antisense RNA; ICAM-1: intercellular adhesion molecule-1; IκB: inhibitor κB; IKK: IκB kinase; IL: interleukin; IRAK: IL-1 receptor-associated kinase; JAK: Janus kinase; KLF4: Krüppel-like factor; lncRNA: long non-coding RNA; MCP-1: monocyte chemoattractant protein-1; miR: microRNA; MMP: matrix metalloproteinase; MyD88: myeloid differentiation factor 88; NF-κB: nuclear factor-kappa B; SOCS3: suppressor of cytokine signaling 3; STAT: signal transducer and activator of transcription; TLR: Toll-like receptor; TNF-α: tumor necrosis factor-α; TRAF6: tumor necrosis factor receptor-associated factor 6; VCAM-1: vascular cell adhesion molecule-1

Candidate Homo sapiens genes, from OCR of the figure and alias matching: MYD88, TRAF6, SOCS3, EZH2, HDAC3, HOXA11-AS, STAT3, KLF4, ICAM1, VCAM1, IL10
